Organism: Escherichia coli O17:K52:H18 (strain UMN026 / ExPEC)

Member: Elongation factor P, gene efp (ECUMN_4682), UniProt B7NG85
  Location: Cytoplasm
  Function: Involved in peptide bond synthesis. Alleviates ribosome stalling that occurs when 3 or more consecutive Pro residues or the sequence PPG is present in a protein, possibly by augmenting the peptidyl transferase activity of the ribosome. Modification of Lys-34 is required for alleviation.
  Evidence for the pathway: by sequence model
Member: Elongation factor protein EfpL, gene efpL (ECUMN_2508), UniProt B7N5D5
  Location: Cytoplasm
  Function: Involved in peptide bond synthesis. Alleviates ribosome stalling at di-proline-containing sequences; in rare cases stalled nascent peptides lacking di-Pro can also be rescued.
  Evidence for the pathway: by sequence model

Pathway: polypeptide chain elongation (protein biosynthesis) in Escherichia coli O17:K52:H18 (strain UMN026 / ExPEC).
